Ubiquinone biosynthesis in Salmonella paratyphi C (strain RKS4594)

Class: Cofactor biosynthesis

Member: 4-hydroxybenzoate octaprenyltransferase, gene ubiA (SPC_4295), UniProt C0Q4D9, EC 2.5.1.39
  all-trans-octaprenyl diphosphate + 4-hydroxybenzoate = 4-hydroxy-3-(all-trans-octaprenyl)benzoate + diphosphate [RHEA:27782]
  Cofactors: Mg(2+)
  Location: Cell inner membrane; Multi-pass membrane protein
  Function: Catalyzes the prenylation of para-hydroxybenzoate (PHB) with an all-trans polyprenyl group. Mediates the second step in the final reaction sequence of ubiquinone-8 (UQ-8) biosynthesis, which is the condensation of the polyisoprenoid side chain with PHB, generating the first membrane-bound Q intermediate 3-octaprenyl-4-hydroxybenzoate.
  Evidence for the pathway: by sequence model
Member: Chorismate pyruvate-lyase, gene ubiC (SPC_4294), UniProt C0Q4D8, EC 4.1.3.40
  chorismate = 4-hydroxybenzoate + pyruvate [RHEA:16505]
  Location: Cytoplasm
  Evidence for the pathway: by sequence model
Member: Ubiquinone/menaquinone biosynthesis C-methyltransferase UbiE, gene ubiE (SPC_4078), UniProt C0Q3E1, EC 2.1.1.163, 2.1.1.201
  a 2-demethylmenaquinol + S-adenosyl-L-methionine = a menaquinol + S-adenosyl-L-homocysteine + H(+) [RHEA:42640]
  a 2-methoxy-6-(all-trans-polyprenyl)benzene-1,4-diol + S-adenosyl-L-methionine = a 5-methoxy-2-methyl-3-(all-trans-polyprenyl)benzene-1,4-diol + S-adenosyl-L-homocysteine + H(+) [RHEA:28286]
  Evidence for the pathway: by sequence model
Member: Ubiquinone biosynthesis O-methyltransferase, gene ubiG (SPC_1436), UniProt C0Q093, EC 2.1.1.222, 2.1.1.64
  a 3-demethylubiquinol + S-adenosyl-L-methionine = a ubiquinol + S-adenosyl-L-homocysteine + H(+) [RHEA:44380]
  a 3-(all-trans-polyprenyl)benzene-1,2-diol + S-adenosyl-L-methionine = a 2-methoxy-6-(all-trans-polyprenyl)phenol + S-adenosyl-L-homocysteine + H(+) [RHEA:31411]
  Evidence for the pathway: by sequence model
Regulator: Probable protein kinase UbiB, gene ubiB (SPC_4080), UniProt C0Q3E3, EC 2.7.-.-
  Location: Cell inner membrane; Multi-pass membrane protein
  Function: Is probably a protein kinase regulator of UbiI activity which is involved in aerobic coenzyme Q (ubiquinone) biosynthesis.
